3-methylquercetin
Homo sapiens, Comparative Toxicogenomics Database, MeSH C047368

3-methylquercetin results in decreased expression of protein:
- BCL2, BCL2L1, CASP3, CASP9, CCND1, PECAM1 (PMID 22992727)
- MAPK14, VIM (PMID 37537191)
- ABCB1 (PMID 34217736)

3-methylquercetin results in decreased expression of mRNA:
- BCL2, BCL2L1, CCND1 (PMID 22992727)
- MAPK14, VIM (PMID 37537191)
- CYP1B1 (PMID 19794518)

3-methylquercetin results in increased expression of mRNA:
- ABCB1, CYP3A4 (PMID 26238175)
- CDH1 (PMID 37537191)
- PON1 (PMID 20228421)
- TFF1 (PMID 14706564)

3-methylquercetin results in increased expression of protein:
- CDH1 (PMID 37537191)
- HMOX1 (PMID 27151496)
- PPARG (PMID 22992727)

3-methylquercetin results in increased activity of protein:
- ABCB1 (PMID 34217736)
- PPARD (PMID 22992727)

3-methylquercetin results in decreased activity of protein:
- ABCC1 (PMID 15670588)
- PTGS2 (PMID 15292928)

3-methylquercetin binds to protein:
- ESR1, ESR2 (PMID 14706564)

3-methylquercetin results in decreased phosphorylation of protein:
- MTOR (PMID 37537191)

3-methylquercetin affects the localization of protein:
- NFE2L2 (PMID 27151496)

3-methylquercetin results in increased cleavage of protein:
- PARP1 (PMID 22992727)

3-methylquercetin results in increased phosphorylation of protein:
- PRKCD (PMID 24211276)

Interactions in context:
- 3-methylquercetin inhibits the reaction [ABCB1 protein results in decreased uptake of Rhodamine 123] (PMID 34217736)
- 3-methylquercetin promotes the reaction [Elacridar inhibits the reaction [ABCB1 protein results in decreased uptake of Rhodamine 123]] (PMID 34217736)
- 3-methylquercetin promotes the reaction [Quercetin results in increased activity of ABCB1 protein] (PMID 34217736)
- ABCB1 protein results in increased transport of 3-methylquercetin (PMID 15969930)
- 3-methylquercetin inhibits the reaction [TGFB1 protein results in increased expression of ACTA2 mRNA] (PMID 27151496)
- 3-methylquercetin inhibits the reaction [TGFB1 protein results in increased expression of ACTA2 protein] (PMID 27151496)
- 3-methylquercetin inhibits the reaction [Benzo(a)pyrene results in increased activity of AHR protein] (PMID 19794518)
- 3-methylquercetin inhibits the reaction [TGFB1 protein results in increased expression of COL1A1 mRNA] (PMID 27151496)
- 3-methylquercetin inhibits the reaction [Benzo(a)pyrene results in increased activity of CYP1A1 protein] (PMID 21329749)
- [Quercetin co-treated with kaempferol co-treated with 3-methylquercetin] affects the activity of CYP1A1 protein (PMID 21329749)
- [Quercetin co-treated with kaempferol co-treated with 3-methylquercetin co-treated with ginkgolide A co-treated with ginkgolide B co-treated with ginkgolide C co-treated with ginkgolide J co-treated with bilobalide] affects the activity of CYP1A1 protein (PMID 21329749)
- [Quercetin co-treated with kaempferol co-treated with 3-methylquercetin co-treated with ginkgolide A co-treated with ginkgolide B co-treated with ginkgolide C co-treated with ginkgolide J co-treated with bilobalide] inhibits the reaction [Benzo(a)pyrene results in increased activity of CYP1A1 protein] (PMID 21329749)
- [Quercetin co-treated with kaempferol co-treated with 3-methylquercetin co-treated with ginkgolide A co-treated with ginkgolide B co-treated with ginkgolide C co-treated with ginkgolide J co-treated with bilobalide] inhibits the reaction [Tetrachlorodibenzodioxin results in increased activity of CYP1A1 protein] (PMID 21329749)
- [Quercetin co-treated with kaempferol co-treated with 3-methylquercetin] inhibits the reaction [Benzo(a)pyrene results in increased activity of CYP1A1 protein] (PMID 21329749)
- [Quercetin co-treated with kaempferol co-treated with 3-methylquercetin] inhibits the reaction [Tetrachlorodibenzodioxin results in increased activity of CYP1A1 protein] (PMID 21329749)
- 2-(2-amino-3-methoxyphenyl)-4H-1-benzopyran-4-one inhibits the reaction [[3-methylquercetin results in increased activity of NFE2L2 protein] which results in increased expression of GCLC protein] (PMID 24211276)
- [3-methylquercetin affects the localization of and results in increased activity of NFE2L2 protein] which results in increased expression of GCLC protein (PMID 24211276)
- dorsomorphin inhibits the reaction [[3-methylquercetin results in increased activity of NFE2L2 protein] which results in increased expression of GCLC protein] (PMID 24211276)
- rottlerin inhibits the reaction [[3-methylquercetin results in increased activity of NFE2L2 protein] which results in increased expression of GCLC protein] (PMID 24211276)
- 2-(2-amino-3-methoxyphenyl)-4H-1-benzopyran-4-one inhibits the reaction [[3-methylquercetin results in increased activity of NFE2L2 protein] which results in increased expression of HMOX1 protein] (PMID 24211276)
- [3-methylquercetin affects the localization of and results in increased activity of NFE2L2 protein] which results in increased expression of HMOX1 protein (PMID 24211276)
- dorsomorphin inhibits the reaction [[3-methylquercetin results in increased activity of NFE2L2 protein] which results in increased expression of HMOX1 protein] (PMID 24211276)
- rottlerin inhibits the reaction [[3-methylquercetin results in increased activity of NFE2L2 protein] which results in increased expression of HMOX1 protein] (PMID 24211276)
- [3-methylquercetin affects the localization of and results in increased activity of NFE2L2 protein] which results in increased abundance of Glutathione (PMID 24211276)
- [3-methylquercetin affects the localization of and results in increased activity of NFE2L2 protein] which results in increased expression of NQO1 mRNA (PMID 24211276)
- [3-methylquercetin affects the localization of and results in increased activity of NFE2L2 protein] which results in increased expression of SESN2 mRNA (PMID 24211276)
- 3-methylquercetin affects the localization of and results in increased phosphorylation of and results in increased activity of NFE2L2 protein (PMID 24211276)
- NFE2L2 protein affects the reaction [3-methylquercetin inhibits the reaction [TGFB1 protein results in increased expression of SERPINE1 mRNA]] (PMID 27151496)
- NFE2L2 protein affects the reaction [3-methylquercetin inhibits the reaction [TGFB1 protein results in increased phosphorylation of SMAD3 protein]] (PMID 27151496)
- NFE2L2 protein affects the susceptibility to 3-methylquercetin (PMID 24211276)
- 3-methylquercetin inhibits the reaction [Lipids results in decreased expression of NOS3] (PMID 16891912)
- 3-methylquercetin binds to and results in increased activity of NR1I2 protein (PMID 26238175)
- 3-methylquercetin inhibits the reaction [Lipids results in increased expression of OLR1] (PMID 16891912)
- 2-chloro-5-nitrobenzanilide inhibits the reaction [3-methylquercetin results in increased activity of PPARG protein] (PMID 22992727)
- 3-methylquercetin binds to and results in increased activity of PPARG protein (PMID 22992727)
- 3-methylquercetin inhibits the reaction [TGFB1 protein results in increased expression of SERPINE1 mRNA] (PMID 27151496)
- 3-methylquercetin inhibits the reaction [TGFB1 protein results in increased expression of SERPINE1 protein] (PMID 27151496)
- 3-methylquercetin inhibits the reaction [TGFB1 protein results in increased phosphorylation of SMAD2 protein] (PMID 27151496)
- 3-methylquercetin inhibits the reaction [TGFB1 protein results in increased phosphorylation of SMAD3 protein] (PMID 27151496)

Effects on cell and tissue processes:
- 2-chloro-5-nitrobenzanilide inhibits the reaction [3-methylquercetin results in increased apoptotic process], in Stomach, Cell Line, Tumor (PMID 22992727)
- 3-methylquercetin promotes the reaction [Etoposide results in increased apoptotic process], in Keratinocytes, Cell Line, Transformed (PMID 16014620)
- 3-methylquercetin results in increased apoptotic process, in Stomach, Cell Line, Tumor (PMID 22992727)
- 3-methylquercetin promotes the reaction [[kaempferol results in increased activity of ABCB1 protein] which results in increased ATP hydrolysis activity], in Mouth, Epidermis, Cell Line, Tumor (PMID 34217736)
- [3-methylquercetin results in increased activity of ABCB1 protein] which results in increased ATP hydrolysis activity, in Mouth, Epidermis, Cell Line, Tumor (PMID 34217736)
- 3-methylquercetin promotes the reaction [Capecitabine results in decreased cell population proliferation], in Stomach, Cell Line, Tumor (PMID 22992727)
- 3-methylquercetin promotes the reaction [Doxorubicin results in decreased cell population proliferation], in Stomach, Cell Line, Tumor (PMID 22992727)
- 3-methylquercetin promotes the reaction [Fluorouracil results in decreased cell population proliferation], in Stomach, Cell Line, Tumor (PMID 22992727)
- 3-methylquercetin results in decreased cell population proliferation, in Stomach, Cell Line, Tumor (PMID 22992727)
- 3-methylquercetin results in increased negative regulation of cell population proliferation, in Cell Line, Tumor (PMID 37537191)
- 3-methylquercetin results in increased negative regulation of mitotic cell cycle, in Stomach, Cell Line, Tumor (PMID 22992727)
- 3-methylquercetin results in increased negative regulation of mitotic cell cycle, in Cell Line, Tumor (PMID 37537191)
- 3-methylquercetin results in increased positive regulation of apoptotic process, in Cell Line, Tumor (PMID 37537191)
- 3-methylquercetin inhibits the reaction [[tert-Butylhydroperoxide results in increased abundance of Reactive Oxygen Species] which affects positive regulation of cell death], in Hep G2 Cells (PMID 24211276)
- 3-methylquercetin inhibits the reaction [TGFB1 protein results in increased reactive oxygen species biosynthetic process], in Hepatic Stellate Cells, Cell Line (PMID 27151496)
- 3-methylquercetin inhibits the reaction [TGFB1 protein results in increased reactive oxygen species biosynthetic process], in Hep G2 Cells (PMID 27151496)
- NFE2L2 protein affects the reaction [3-methylquercetin inhibits the reaction [TGFB1 protein results in increased reactive oxygen species biosynthetic process]], in Hepatic Stellate Cells, Cell Line (PMID 27151496)
- 3-methylquercetin inhibits the reaction [tert-Butylhydroperoxide affects regulation of reactive oxygen species metabolic process], in Hep G2 Cells (PMID 24211276)
- 3-methylquercetin inhibits the reaction [tert-Butylhydroperoxide affects response to oxidative stress], in Hep G2 Cells (PMID 24211276)
- [3-methylquercetin results in increased activity of NFE2L2 protein] which affects response to oxidative stress, in Hep G2 Cells (PMID 24211276)
